proliferation (cells proliferation)
Signalling relations curated in SPIKE. Organism: Homo sapiens.

Upstream: ELK1 activates (+) proliferation by transcription regulation [Mut 2011, PMID 22085529]
Upstream: ETS1 activates (+) proliferation. c-ETS1 transcriptionally up-regulated both cyclin E and CDK2 genes, the master regulators of G(1)/S-phase transition. The process was mediated by kinetic coherence of c-ETS1 expression and its recruitment to both promoters during G(1)/S-phase transition. [Singh 2011, PMID 21515670]
Upstream: MYC activates (+) proliferation by transcription regulation [Krysov 2011, PMID 22086413]
Upstream: AP-1_I activates (+) proliferation by transcription regulation [Shaulian 2001, PMID 11402335]